Pathway figure: Biogenesis and post-transcriptional regulatory mechanisms of microRNAs
Paper: MicroRNAs as Orchestrators of Immune Responses to Bacterial Infection. Lingjie Li, et al. Microorganisms. 2026 Mar;14(3). PMC13029233, F1
Candidate Homo sapiens genes, from OCR of the figure and alias matching: DGCR8, DROSHA, RAN

Caption: Biogenesis and post-transcriptional regulatory mechanisms of microRNAs. MicroRNA biogenesis begins in the nucleus with the transcription of primary microRNA (pri-miRNA), which is processed by the Drosha-DGCR8 complex to generate precursor microRNA (pre-miRNA). In parallel, certain intronic miRNAs can be produced through the mirtron pathway following splicing. Pre-miRNA is exported to the cytoplasm via the Exportin-5/Ran-GTP complex and further cleaved by Dicer to produce a mature miRNA duplex. The guide strand is incorporated into the Argonaute-containing RNA-induced silencing complex (RISC), where it mediates gene silencing through extensive or partial base pairing with target mRNAs, leading to mRNA degradation or translational repression
